Organism: Anoxybacillus flavithermus (strain DSM 21510 / WK1)

Member: Cobalt transport protein CbiM, gene cbiM (Aflv_2184), UniProt B7GLU2
  Location: Cell membrane; Multi-pass membrane protein
  Function: Part of the energy-coupling factor (ECF) transporter complex CbiMNOQ involved in cobalt import.
  Evidence for the pathway: by sequence model
Member: Cobyric acid synthase, gene cobQ (Aflv_2170), UniProt B7GLS9
  Function: Catalyzes amidations at positions B, D, E, and G on adenosylcobyrinic A,C-diamide. NH(2) groups are provided by glutamine, and one molecule of ATP is hydrogenolyzed for each amidation.
  Evidence for the pathway: by sequence model

Pathway: adenosylcobalamin biosynthesis (cofactor biosynthesis) in Anoxybacillus flavithermus (strain DSM 21510 / WK1).
